MNXR164167: reaction in the MetaNetX namespace

Reaction: a [LarE]-L-cysteine (MNXM1089774) + 5-carboxy-1-(5-O-phospho-beta-D-ribofuranosyl)pyridinium-3-carbonyl adenylate (MNXM745225) = H(+) (MNXM1) + AMP (MNXM728294) + S-[5-carboxy-1-(5-O-phospho-beta-D-ribofuranosyl)pyridinium-3-carbonyl]-L-cysteine residue (MNXM742096)
Mass and charge balanced.
Compounds:
- a [LarE]-L-cysteine (MNXM1089774; metacycM:LarE-L-cysteine), C3H5NOS*2, charge 0, SMILES [*]N[C@@H](CS)C([*])=O
- 5-carboxy-1-(5-O-phospho-beta-D-ribofuranosyl)pyridinium-3-carbonyl adenylate (MNXM745225; chebi:137355), C22H23N6O17P2, charge -3, SMILES NC1=NC=NC2=C1N=CN2[C@@H]1O[C@H](COP(=O)([O-])OC(=O)C2=CC(C(=O)[O-])=C[N+]([C@@H]3O[C@H](COP(=O)([O-])[O-])[C@@H](O)[C@H]3O)=C2)[C@@H](O)[C@H]1O
- H(+) (MNXM1; mnx:PROTON), H, charge 1, SMILES [H+]
- AMP (MNXM728294; chebi:456215), C10H12N5O7P, charge -2, SMILES NC1=NC=NC2=C1N=CN2[C@@H]1O[C@H](COP(=O)([O-])[O-])[C@@H](O)[C@H]1O
- S-[5-carboxy-1-(5-O-phospho-beta-D-ribofuranosyl)pyridinium-3-carbonyl]-L-cysteine residue (MNXM742096; chebi:137356), C15H15N2O11PS*2, charge -2, SMILES [*]N[C@@H](CSC(=O)C1=CC(C(=O)[O-])=C[N+]([C@@H]2O[C@H](COP(=O)([O-])[O-])[C@@H](O)[C@H]2O)=C1)C([*])=O

The same reaction in each source database:
- MetaCyc RXN-19044: a [LarE]-L-cysteine + 5-carboxy-1-(5-O-phospho-beta-D-ribofuranosyl)pyridin-1-ium-3-carbonyl adenylate => a [LarE]-S-[5-carboxy-1-(5-O-phosphono-beta-D-ribofuranosyl)pyridin-1-ium-3-carbonyl]-L-cysteine + AMP + H+
